Left side:
- 2 x 5,6-dihydroxyindole-2-carboxylate: CHEBI:16875; formula C9H6NO4, charge -1; SMILES O=C([O-])c1cc2cc(O)c(O)cc2[nH]1
- O2 [dioxygen]: CHEBI:15379; formula O2, charge 0; SMILES O=O
Right side:
- 2 x indole-5,6-quinone-2-carboxylate: CHEBI:177869; formula C9H4NO4, charge -1; SMILES O=C1C=c2cc(C(=O)[O-])[nH]c2=CC1=O
- 2 x H2O [water]: CHEBI:15377; formula H2O, charge 0; SMILES O
Reaction SMILES (left to right): O=C([O-])/C1=C/C2=CC(O)=C(O)C=C2N1.O=C([O-])/C1=C/C2=CC(O)=C(O)C=C2N1.O=O>>O=C1C=C2/C=C(/C(=O)[O-])NC2=CC1=O.O=C1C=C2/C=C(/C(=O)[O-])NC2=CC1=O.[H]O[H].[H]O[H]
Status: approved, chemically balanced.

Enzymes curated in Swiss-Prot (13 proteins, 9 organisms):
- Homo sapiens (Human): TYR, Tyrosinase (P14679; physiological direction left-to-right; experimental; PMID:28661582); TYRP1, 5,6-dihydroxyindole-2-carboxylic acid oxidase (P17643; physiological direction left-to-right; experimental; PMID:28661582)
- Mus musculus (Mouse): Tyrp1, 5,6-dihydroxyindole-2-carboxylic acid oxidase (P07147; physiological direction left-to-right; experimental; PMID:7813420); Tyr, Tyrosinase (P11344; physiological direction left-to-right; by similarity)
- Ambystoma mexicanum (Axolotl): TYRP1, 5,6-dihydroxyindole-2-carboxylic acid oxidase (P55027; physiological direction left-to-right; by similarity)
- Bos taurus (Bovine): TYR, Tyrosinase (Q8MIU0; physiological direction left-to-right; by similarity); TYRP1, 5,6-dihydroxyindole-2-carboxylic acid oxidase (Q8WN57; physiological direction left-to-right; by similarity)
- Canis lupus familiaris (Dog) (Canis familiaris): TYR, Tyrosinase (P54834; physiological direction left-to-right; by similarity)
- Carassius auratus (Goldfish): tyrp1, 5,6-dihydroxyindole-2-carboxylic acid oxidase (P55028; physiological direction left-to-right; by similarity)
- Felis catus (Cat) (Felis silvestris catus): TYR, Tyrosinase (P55033; physiological direction left-to-right; by similarity); TYRP1, 5,6-dihydroxyindole-2-carboxylic acid oxidase (Q2VPW6; physiological direction left-to-right; by similarity)
- Gallus gallus (Chicken): TYRP1, 5,6-dihydroxyindole-2-carboxylic acid oxidase (O57405; physiological direction left-to-right; by similarity)
- Gorilla gorilla gorilla (Western lowland gorilla): TYR, Tyrosinase (Q9BDE0; physiological direction left-to-right; by similarity)

Literature: PMID:8027058, PMID:7813420

These participants make up RHEA:68388: 2 5,6-dihydroxyindole-2-carboxylate + O2 = 2 indole-5,6-quinone-2-carboxylate + 2 H2O
Cross-references: Reactome R-HSA-8878581.3; KEGG R08965
